Metabolic characteristics of P
The Pelagic Bacterium Paraphotobacterium marinum Has the Smallest Complete Genome Within the Family Vibrionaceae. Zhaobin Huang, et al. Front Microbiol. 2017;8:1994. PMC5649133, F3

Overview of metabolic characteristics of P. marinum NSCS20N07DT. The large blue box and the small orange box showed the metabolic pathway in Chr. I and Chr. II, respectively. Amino acids were marked in purple. The double sided arrows across the two boxes represented these amino acids synthesis genes were encoded in the two chromosomes. The green arrow represented the gene involved in this step was encoded in Chr. II. KDG, 2-dehydro-3-deoxy-D-gluconate; PEP, phosphoenolpyruvate; PHB, poly-β-hydroxybutyrate.
